Relations of Homo sapiens DNASE2 in Comparative Toxicogenomics Database, through Pathway Commons

DNASE2 is affected by 2-naphthylamine [PMID 18247414]; 4,4'-sulfonyldiphenol [PMID 34186270]; 5-aza-2'-deoxycytidine [PMID 23300844]; Arsenic [PMID 25304211]; Enterolactone [PMID 19167446]; N(alpha)-methyl-L-tryptophan [PMID 31054353]; N-methyl-4-phenylpyridinium [PMID 24810058]; Nicotine [PMID 18247414]; T-2 toxin [PMID 31863870]; Yessotoxin [PMID 30679557]; all-trans-retinoic acid [PMID 33167477]; arsenite(3-) [PMID 22959463]; atrazine [PMID 22378314]; benzo[a]pyrene [PMID 18247414, 22316170, 27901495]; bisphenol A [PMID 25181051, 29275510]; cadmium atom [PMID 22677345]; cisplatin [PMID 23300844, 27392435, 27594783]; cobalt dichloride [PMID 19376846]; copper(II) sulfate [PMID 19549813]; coumestrol [PMID 19167446]; cyclosporin A [PMID 22147139]; doxorubicin [PMID 29803840]; entinostat [PMID 27188386]; ivermectin [PMID 32959892]; lead(0) [PMID 28903495].
DNASE2 is affected by pinostrobin [PMID 37777166]; temozolomide [PMID 31758290]; tert-butyl hydroperoxide [PMID 15336504]; thapsigargin [PMID 22378314]; torkinib [PMID 30679557]; tunicamycin [PMID 22378314, 29453283]; valproic acid [PMID 23179753, 25979313, 29154799].